Drug: Oxaprotiline hydrochloride (USAN)
KEGG drug D05284

[Properties]
- Formula: C20H23NO. HCl
- Exact mass: 329.1546
- Mol weight: 329.86

[Efficacy]
- Antidepressant

[Targets]
- SLC6A2 (NAT1)

[Pathways of the targets]
- Synaptic vesicle cycle (hsa04721)

[Class]
- Neuropsychiatric agent
- DG01729  Tetracyclic antidepressant
- DG03085  Selective norepinephrine reuptake inhibitor (NRI)

[Classification]
- Drug groups > Neuropsychiatric agent > DG01729  Tetracyclic antidepressant
- Drug groups > Neuropsychiatric agent > DG03085  Selective norepinephrine reuptake inhibitor (NRI)
- Target-based classification of drugs > Transporters > Solute carrier family > SLC6 > SLC6A2 (NAT1)

[Cross-references]
- CAS: 39022-39-4
- PubChem: 47206990
- LigandBox: D05284
- J-GLOBAL: J321.796E
